Pathway: lipoprotein biosynthesis (diacylglyceryl transfer)
Organism: Rickettsia bellii (strain OSU 85-389)

Class: Protein modification

Member: Phosphatidylglycerol--prolipoprotein diacylglyceryl transferase, gene lgt (A1I_00065), UniProt A8GUC9, EC 2.5.1.145
  L-cysteinyl-[prolipoprotein] + a 1,2-diacyl-sn-glycero-3-phospho-(1'-sn-glycerol) = an S-1,2-diacyl-sn-glyceryl-L-cysteinyl-[prolipoprotein] + sn-glycerol 1-phosphate + H(+) [RHEA:56712]
  Location: Cell inner membrane; Multi-pass membrane protein
  Evidence for the pathway: by sequence model
